2-anisidine
Oryctolagus cuniculus, Comparative Toxicogenomics Database, MeSH C003898

Interactions in context:
- CYP1A2 protein results in increased oxidation of 2-anisidine (PMID 16601807)
- CYP2E1 protein results in increased oxidation of 2-anisidine (PMID 16601807)
